Regulated entity: RLF
Type: protein
Organism: Homo sapiens
Identifier: Q13129
Protein name: Zinc finger protein Rlf

Curated causal relations that act on it:
- Ub:E2 (complex: E2 conjugating enzyme, Ubiquitin) up-regulates the activity of RLF by ubiquitination.
  Evidence (PMID 34199813; Homo sapiens): The ubiquitination process is mediated sequentially by three classes of enzymes consisting of a Ub-activating enzyme E1, a Ub-conjugating enzyme E2, and a Ub ligase E3. Ub is first activated by E1 in an adenosine 5′-triphosphate (ATP)-dependent manner t